zntR regulon
Escherichia coli str. K-12 substr. MG1655, Abasy Atlas

Regulator gene: b3292, DNA-binding transcriptional activator ZntR

Activated targets (1):
- zntA (b3469), zinc, cadmium and lead efflux system: strong evidence
